Curated chemical-gene interactions, Comparative Toxicogenomics Database
Organism: Homo sapiens

The compound binds to protein:
- NR3C1 (PMID 9259316)

Interactions in context:
- the compound inhibits the reaction [Lipopolysaccharides results in increased secretion of IL1B protein] (PMID 9259316)

Compound: RU24782 (MeSH C000589030)
